Pathway: L-leucine biosynthesis
Organism: Buchnera aphidicola subsp. Uroleucon erigeronensis

Class: Amino-acid biosynthesis

Sub-pathway: L-leucine from 3-methyl-2-oxobutanoate
Step 1 of 4: 2-isopropylmalate synthase, gene leuA, UniProt Q9EVH6, EC 2.3.3.13
  3-methyl-2-oxobutanoate + acetyl-CoA + H2O = (2S)-2-isopropylmalate + CoA + H(+) [RHEA:21524]
  Cofactors: Mn(2+)
  Location: Cytoplasm
  Function: Catalyzes the condensation of the acetyl group of acetyl-CoA with 3-methyl-2-oxobutanoate (2-ketoisovalerate) to form 3-carboxy-3-hydroxy-4-methylpentanoate (2-isopropylmalate).
  Evidence for the pathway: by sequence model
Step 2 of 4: 3-isopropylmalate dehydratase large subunit, gene leuC, UniProt Q9EVH4, EC 4.2.1.33
  (2R,3S)-3-isopropylmalate = (2S)-2-isopropylmalate [RHEA:32287]
  Cofactors: [4Fe-4S] cluster
  Evidence for the pathway: by sequence model
Step 3 of 4: 3-isopropylmalate dehydrogenase, gene leuB, UniProt Q9EVH5, EC 1.1.1.85
  (2R,3S)-3-isopropylmalate + NAD(+) = 4-methyl-2-oxopentanoate + CO2 + NADH [RHEA:32271]
  Cofactors: Mg(2+), Mn(2+)
  Location: Cytoplasm
  Evidence for the pathway: by sequence model
